A KEGG ortholog group

[Pathways]
- Two-component system (map02020)

This ortholog is two component system, OmpR family, neurotoxin gene cluster sensor histidine kinase.
KEGG ortholog K29209
EC: 2.7.13.3
